Pathway figure: Different Aspects of Classical Pathway Overactivation in Patients With C3 Glomerulopathy and Immune Complex-Mediated Membranoproliferative Glomerulonephritis
Paper: Different Aspects of Classical Pathway Overactivation in Patients With C3 Glomerulopathy and Immune Complex-Mediated Membranoproliferative Glomerulonephritis. Marloes A. H. M. Michels, et al. Front Immunol. 2021;12:715704. PMC8386118, F1

Caption: Flow chart of sample inclusion. All patient samples were measured for prolonged classical pathway activity, i.e. C4 nephritic factor (C4NeF) activity, but only the 52 patients with a final diagnosis of C3 glomerulopathy (C3G) or immune complex-mediated membranoproliferative glomerulonephritis (IC-MPGN) were included in this study. C3 nephritic factor (C3NeF) activity, i.e. prolonged alternative pathway activity, was measured in the number of patients indicated between brackets. DDD, dense deposit disease; C3GN, C3 glomerulonephritis; MGRS, monoclonal gammopathy of renal significance; HUS, hemolytic uremic syndrome; aHUS, atypical HUS; SLE, systemic lupus erythematosus.
